beta-1,6-galactosyltransferase
KEGG ortholog K00786
Symbol: GALT29A
EC: 2.4.1.-

Functional classification:
  KEGG Orthology (KO) > Brite Hierarchies > Protein families: metabolism > Glycosyltransferases
  Glycosyltransferases > Polysaccharide > Structural polysaccharide

Genes in model organisms:
  Arabidopsis thaliana (thale cress): AT1G08280

Cross-references:
  GO: 0008378
  CAZy: GT29

References:
  Dilokpimol A et al. Galactosyltransferases from Arabidopsis thaliana in the biosynthesis of type II arabinogalactan: molecular interaction enhances enzyme activity. BMC Plant Biol 14:90 (2014) PMID:24693939
